iSSON_1240: Folate Metabolism
Organism: Shigella sonnei Ss046
8 reactions and 9 genes.

reaction | equation | compartment | EC | gene rule | PMID
Formyltetrahydrofolate deformylase | 10-Formyltetrahydrofolate + H2O => Formate + H+ + 5,6,7,8-Tetrahydrofolate | cytosol | 3.5.1.10 | purU | -
Formate-tetrahydrofolate ligase | ATP + Formate + 5,6,7,8-Tetrahydrofolate => 10-Formyltetrahydrofolate + ADP + Phosphate | cytosol | 6.3.4.3 | - | -
Methenyltetrahydrofolate cyclohydrolase | H2O + 5,10-Methenyltetrahydrofolate <=> 10-Formyltetrahydrofolate + H+ | cytosol | 3.5.4.9, 1.5.1.15 | folD | -
Glycine Cleavage System | Glycine + NAD+ + 5,6,7,8-Tetrahydrofolate => CO2 + 5,10-Methylenetetrahydrofolate + NADH + Ammonium | cytosol | 1.4.4.2, 1.8.1.4, 2.1.2.10 | gcvH and gcvP and gcvT and lpdA | -
Methylenetetrahydrofolate dehydrogenase (NADP) | 5,10-Methylenetetrahydrofolate + NADP+ <=> 5,10-Methenyltetrahydrofolate + NADPH | cytosol | 1.5.1.5 | folD | -
Tetrahydrofolate aminomethyltransferase | H2O + 5,10-Methenyltetrahydrofolate => 5-Formyltetrahydrofolate + H+ | cytosol | 2.1.2.10 | glyA | -
Aminomethyltransferase | 5-Formyltetrahydrofolate + H+ => H2O + 5,10-Methenyltetrahydrofolate | cytosol | 2.1.2.10 | ygfA | -
5,10-methylenetetrahydrofolate reductase (NADH) | 2 H+ + 5,10-Methylenetetrahydrofolate + NADH => 5-Methyltetrahydrofolate + NAD+ | cytosol | 1.5.1.20 | metF | -